# Entpd1
Organism: Mus musculus
Protein name: Ectonucleoside triphosphate diphosphohydrolase 1

Receptors in cell-cell communication lists:
Adora1 (Adenosine receptor A1): listed by CellChatDB v2, LIANA mouse consensus, OmniPath ligrecextra; CD39 signalling; cell-cell contact; PMID 21677139
Adora2a (Adenosine receptor A2a): listed by CellChatDB v2, LIANA mouse consensus, OmniPath ligrecextra; CD39 signalling; cell-cell contact; PMID 21677139
Adora2b (Adenosine receptor A2b): listed by CellChatDB v2, LIANA mouse consensus, OmniPath ligrecextra; CD39 signalling; cell-cell contact; PMID 21677139
Adora3 (Adenosine receptor A3): listed by CellChatDB v2, LIANA mouse consensus; CD39 signalling; cell-cell contact
Q3U4C5: listed by OmniPath ligrecextra
Tmigd3 (Transmembrane domain-containing protein TMIGD3): listed by CellChatDB v2; CD39 signalling; cell-cell contact; PMID 21677139